janus kinase and microtubule-interacting protein 1
KEGG ortholog K24783
Symbol: JAKMIP1

Functional classification
  KEGG Orthology (KO) > Brite Hierarchies > Protein families: signaling and cellular processes > Domain-containing proteins not elsewhere classified
  Domain-containing proteins not elsewhere classified > Other domain-containing proteins > JAKMIP domain-containing proteins

Genes in model organisms
  Homo sapiens (human): JAKMIP1
  Mus musculus (house mouse): Jakmip1
  Rattus norvegicus (rat): Jakmip1
  Danio rerio (zebrafish): jakmip1

Cross-references
  GO: 0050811

References
  Couve A et al. Marlin-1, a novel RNA-binding protein associates with GABA receptors. J Biol Chem 279:13934-43 (2004) PMID:14718537
